Organism: Staphylococcus aureus (strain Mu50 / ATCC 700699)

Member: Coproheme decarboxylase, gene chdC (SAV0587), UniProt Q99W24, EC 1.3.98.5
  Fe-coproporphyrin III + 2 H2O2 + 2 H(+) => heme b + 2 CO2 + 4 H2O [RHEA:56516]
  Fe-coproporphyrin III + H2O2 + H(+) => harderoheme III + CO2 + 2 H2O [RHEA:57940]
  harderoheme III + H2O2 + H(+) => heme b + CO2 + 2 H2O [RHEA:57944]
  Cofactors: Fe-coproporphyrin III
  Function: Involved in coproporphyrin-dependent heme b biosynthesis. Catalyzes the decarboxylation of Fe-coproporphyrin III (coproheme) to heme b (protoheme IX), the last step of the pathway. The reaction occurs in a stepwise manner with a three-propionate intermediate.
  Evidence for the pathway: by sequence model
Member: Coproporphyrin III ferrochelatase, gene cpfC (SAV1833), UniProt P64124, EC 4.99.1.9
  coproporphyrin III + Fe(2+) => Fe-coproporphyrin III + 2 H(+) [RHEA:49572]
  Location: Cytoplasm
  Function: Involved in coproporphyrin-dependent heme b biosynthesis. Catalyzes the insertion of ferrous iron into coproporphyrin III to form Fe-coproporphyrin III.
  Evidence for the pathway: by sequence model

Pathway: protoheme biosynthesis (porphyrin-containing compound metabolism) in Staphylococcus aureus (strain Mu50 / ATCC 700699).
